infigratinib
Mus musculus, Comparative Toxicogenomics Database, MeSH C568950

Effects on cell and tissue processes:
- infigratinib inhibits the reaction [FGF2 protein results in increased angiogenesis] (PMID 21936542)
